IL-4 signaling pathway
Mus musculus pathway, WikiPathways WP93
Classified as: interleukin-4 signaling pathway

Pathway that describes the effects of IL-4 binding.

How the pathway is wired (the order is not curated; it follows the arrows of the diagram):
1. Il4ra is linked to D
2. Il4ra -> Jak1
3. Il4ra -> Stat6
4. Jak1 -> Il4ra
5. Jak1 -> Stat6
6. Jak1 is linked to Stat6
7. Stat6 -> Inpp5d
8. Stat6 -> Stat6
9. Stat6 is linked to Stat6
10. Dok2 -> Rasa1
11. D -> Dok2
12. D is linked to D
13. Fes -> Pik3r2
14. Fes -> Irs1
15. Irs1 -> Pik3r2
16. Jak3 -> Il2rg
17. Jak3 -> Fes
18. Jak3 is linked to Jak3
19. Irs2 -> PIK3R1
20. Irs2 -> Grb2
21. Prkcz is linked to CY -> PM
22. CY -> PM -> Prkcz (dashed line)
23. Ptpn6 is linked to Ptpn6
24. Shc1 -> Inpp5d
25. Shc1 -> Plcg1
26. Ptpn11 -> Irs2
27. D -> Stam
28. Bad -> Bcl2l1
29. D -> Rela
30. Adrbk2 (Grk3) -> Cxcr4
31. Ptk2 -> Cxcr4
32. Prkci -> Prkci (dashed line)
33. Prkcd -> Prkcd (dashed line)
34. Prkcn (Prkd3) -> Prkcn (Prkd3) (dashed line)
35. Pawr -> Prkcz
36. Nfkb1 -> Nfkb1 (dashed line)
37. Stat1 -> Crebbp
38. Crebbp -> Stat6
39. Stat6 -> HIST2H3C
40. Stat6 -> Rela
41. Stat6 -> Nfkb1
42. Stat6 -> Ets1
43. Ep300 -> HIST2H3C

Also drawn, without a connecting line: Sos1; Gene Symbol

Members (61): Prkcz, Akt1, Nfkb1, Socs5, Il4ra, Stat6, Pik3r1, Mapk11, Rps6kb1, Ptpn6, Jak1, Elk1, Mapk1, Dok2, Ptpn11, Jak3, Ncf1, Lck, Sos1, Stat5a, Hmga1, Irs2, Shc1, Ptk2, Fes, Fyn, Il4, Tyk2, Irs1, Pik3cd, Rasa1, Mapk3, Mapk14, Il13ra1, Stam, Prkcd, Cxcr4, Crebbp, Stat1, Prkci, Socs3, Bad, Jak2, Pawr, Spi1, Grk3, Ep300, Ets1, Prkd3, Src, Plcg1, Inpp5d, Atf2, Grb2, Socs1, Il2rg, Pik3ca, Pik3r2, Rela, Cbl, Bcl2l1

Diagram labels: CY -> PM; Accession Number: NetPath 16; CY -> NU; Receptor; Ligand; Molecule in the pathway; Proteins in a complex interaction; Enzyme complex; Molecular association; (Protein-protein interaction); Reaction through unknown mechanisms/molecules; Autophosphorylation; Acetylation; Deacetylation; Glycosylation; Methylation; Demethylation; Palmitoylation; Phosphorylation; Dephosphorylation; Proteolytic cleavage; Sumoylation; Desumoylation; Ubiquitination; Deubiquitination; Activation; Inhibition; Recruitment; Control; Translocation; Cytoplasm; Extracellular; Endosome; Endoplasmic reticulum; Golgi apparatus; Mitochondrion; Nucleus; Plasma membrane